# UDP-glucose:flavonol-3-O-glucoside 2''-O-beta-D-glucosyltransferase
KEGG reaction R06812

## Equation
Isoquercitrin + UDP-glucose <=> Quercetin 3-O-beta-D-glucosyl-(1->2)-beta-D-glucoside + UDP

## Compounds
* UDP (C00015, C9H14N2O12P2)
* UDP-glucose (C00029, C15H24N2O17P2)
* Isoquercitrin (C05623, C21H20O12)
* Quercetin 3-O-beta-D-glucosyl-(1->2)-beta-D-glucoside (C12667, C27H30O17)

## Substrate-product pairs
* UDP / UDP-glucose (RC00005)
* Isoquercitrin / Quercetin 3-O-beta-D-glucosyl-(1->2)-beta-D-glucoside (RC00049)

## Pathways
* Flavone and flavonol biosynthesis (map00944)
* Biosynthesis of secondary metabolites (map01110)

## Enzymes
* flavonol-3-O-glucoside glucosyltransferase (EC 2.4.1.239)

## Orthologs
* flavonol-3-O-glucoside/galactoside glucosyltransferase (FG3, K22794)

## Comment
* flavonol-3-O-glucoside glucosyltransferase

## Cross-references
* RHEA: 61171
